Feist2007_EcMetabol_flux2 (BioModels MODEL3023641273): Cysteine Metabolism
Organism: Escherichia coli
13 reactions and 24 genes.

reaction | equation | compartment | EC | gene rule | PMID
alanyl aminopeptidase cys gly | Cys Gly + H2O => L Cysteine + Glycine | cytosol | 3.4.11.2 | pepN [b0932] or pepD [b0237] or pepA [b4260] or pepB [b2523] | -
Cysteine Desulfhydrase | L Cysteine + H2O => Hydrogen sulfide + Ammonium + Pyruvate | cytosol | 4.1.99.1 | tnaA [b3708] or metC [b3008] | - Closed in the default model.
cysteine synthase | O Acetyl L serine + Hydrogen sulfide => Acetate + L Cysteine + H | cytosol | 2.5.1.47, 2.5.1.65 | cysK [b2414] or cysM [b2421] | -
D cysteine desulfhydrase | D Cysteine + H2O => Hydrogen sulfide + Ammonium + Pyruvate | cytosol | 4.4.1.15 | dcyD [b1919] | -
L cysteine sulfinic acid desulfurase | 3 Sulfino L alanine + 2 H => L Alanine + sulfur dioxide | cytosol | 4.1.1.12 | csdA [b2810] | -
3 mercaptopyruvate sulfurtransferase | Hydrogen cyanide CHN + Mercaptopyruvate => H + Pyruvate + Thiocyanate CNS | cytosol | 2.8.1.2 | sseA [b2521] | -
Sulfate adenyltransferase | ATP + GTP + H2O + Sulfate => Adenosine 5 phosphosulfate + GDP + Phosphate + Diphosphate | cytosol | 2.7.7.4 | cysN [b2751] and cysD [b2752] | -
adenylyl sulfate kinase | Adenosine 5 phosphosulfate + ATP => ADP + H + 3 Phosphoadenylyl sulfate | cytosol | 2.7.1.25 | cysC [b2750] | -
phosphoadenylyl sulfate reductase thioredoxin | 3 Phosphoadenylyl sulfate + Reduced thioredoxin => 2 H + Adenosine 3 5 bisphosphate + Sulfite + Oxidized thioredoxin | cytosol | 1.8.4.8 | (cysH [b2762] and trxC [b2582]) or (cysH [b2762] and trxA [b3781]) | -
3 5 bisphosphate nucleotidase | H2O + Adenosine 3 5 bisphosphate => AMP + Phosphate | cytosol | 3.1.3.7 | - | -
sulfite reductase NADPH2 | 5 H + 3 Nicotinamide adenine dinucleotide phosphate reduced + Sulfite => 3 H2O + Hydrogen sulfide + 3 NADP+ | cytosol | 1.8.2.2 | cysI [b2763] and cysJ [b2764] | -
phosphoadenylyl sulfate reductase glutaredoxin | glutaredoxin reduced + 3 Phosphoadenylyl sulfate => glutaredoxin oxidized + 2 H + Adenosine 3 5 bisphosphate + Sulfite | cytosol | 1.8.4.8 | (cysH [b2762] and grxA [b0849]) or (cysH [b2762] and grxB [b1064]) or (cysH [b2762] and grxD [b1654]) or (cysH [b2762] and grxC [b3610]) | -
serine O acetyltransferase | Acetyl CoA + L Serine <=> O Acetyl L serine + CoA | cytosol | 2.3.1.30 | cysE [b3607] | -